MNXR144467: L-arabinitol 4-dehydrogenase

Reaction: NADH (MNXM10) + alpha-L-fructofuranose (MNXM1107272) + H(+) (MNXM1) = L-mannitol (MNXM59477) + NAD(+) (MNXM8)
Mass and charge balanced.
Compounds:
- NADH (MNXM10; chebi:57945), C21H27N7O14P2, charge -2, SMILES NC(=O)C1=CN([C@@H]2O[C@H](COP(=O)([O-])OP(=O)([O-])OC[C@H]3O[C@@H](N4C=NC5=C4N=CN=C5N)[C@H](O)[C@@H]3O)[C@@H](O)[C@H]2O)C=CC1
- alpha-L-fructofuranose (MNXM1107272; chebi:37727), C6H12O6, charge 0, SMILES OC[C@@H]1O[C@](O)(CO)[C@H](O)[C@H]1O
- H(+) (MNXM1; mnx:PROTON), H, charge 1, SMILES [H+]
- L-mannitol (MNXM59477; chebi:38030), C6H14O6, charge 0, SMILES OC[C@H](O)[C@H](O)[C@@H](O)[C@@H](O)CO
- NAD(+) (MNXM8; chebi:57540), C21H26N7O14P2, charge -1, SMILES NC(=O)C1=CC=C[N+]([C@@H]2O[C@H](COP(=O)([O-])OP(=O)([O-])OC[C@H]3O[C@@H](N4C=NC5=C4N=CN=C5N)[C@H](O)[C@@H]3O)[C@@H](O)[C@H]2O)=C1
EC numbers: 1.1.1.12 (L-arabinitol 4-dehydrogenase); 1.1.1.14 (L-iditol 2-dehydrogenase)

The same reaction in each source database:
- SABIO-RK 7985: NAD+ + L-Mannitol = NADH + H+ + L-Fructose
